One subsystem of Fuentealb2016 - Genome-scale metabolic reconstruction (iPF215) of Piscirickettsia salmonis LF-89 (BioModels MODEL1610250000), a genome-scale metabolic model of Piscirickettsia salmonis: 1 reaction.

reaction | equation | compartment | EC | gene rule | PMID
biosintesis tirosina | L-Phenylalanine (cpd00066_c0_c) + O2 (cpd00007_c0_c) + Tetrahydrobiopterin -> L-Tyrosine (cpd00069_c0_c) + H2O (cpd00001_c0_c) + Dihydrobiopterin | cytoplasm | - | - | -

Subsystem: biosintesis tyr